Pilocarpine M1 Saliva Excretion Action Pathway (SMP0126678, PW128282)

Organism: Homo sapiens
Category: Metabolite Pathway / Drug Action

Summary:
Pilocarpine is a muscarinic cholinergic agonist used on the eye to treat elevated intraocular pressure, various types of glaucoma, and to induce miosis. Also available orally to treat symptoms of dry mouth associated with Sjogren's syndrome and radiotherapy. It is administered as an oral tablet for uses of dry mouth, which the M1 receptor target is responsible for. It is a slowly hydrolyzed muscarinic agonist with no nicotinic effects. Pilocarpine is used as a miotic and in the treatment of glaucoma. Pilocarpine, in appropriate dosage, can increase secretion by the exocrine glands. The sweat, salivary, lacrimal, gastric, pancreatic, and intestinal glands and the mucous cells of the respiratory tract may be stimulated. Pilocarpine is a cholinergic parasympathomimetic agent. It increase secretion by the exocrine glands, and produces contraction of the iris sphincter muscle and ciliary muscle (when given topically to the eyes) by mainly stimulating muscarinic receptors. By targeting the M1 receptor, saliva is produced helping with dry mouth.

Proteins:
Inositol 1,4,5-trisphosphate receptor type 1 (ITPR1, Q14643); Protein kinase C alpha type (PRKCA, P17252); Voltage-dependent P/Q-type calcium channel subunit alpha-1A (CACNA1A, O00555); Voltage-dependent L-type calcium channel subunit beta-1 (CACNB1, Q02641); Voltage-dependent calcium channel subunit alpha-2/delta-2 (CACNA2D2, Q9NY47); Chloride intracellular channel protein 2 (CLIC2, O15247); Muscarinic acetylcholine receptor M1 (CHRM1, P11229); Phospholipase

Genes in the diagram:
GNAQ, PLCB1

Compounds and other labels in the diagram:
Activation; Calcium; Chloride ion; diacylglycerol; Inositol 1,4,5-trisphosphate; Phosphatidylinositol 4,5-bisphosphate; Pilocarpine; Protein

References:
PMID 29126136, PMID 7918268, PMID 28893976, PMID 11118617, PMID 10760467, PMID 9628581, PMID 7945203, PMID 7852357, PMID 7500840, PMID 11176968, PMID 10049321, PMID 8898206, PMID 1385409, PMID 1309651, PMID 7916667, PMID 9880589, PMID 10766861, PMID 10762351, PMID 9339381